MNXR173743: calcitriol,NADPH:oxygen oxidoreductase (24-hydroxylating)

Reaction: calcitriol + H(+) + O2 + NADPH = NADP(+) + calcitetrol + H2O
Mass and charge balanced.
EC numbers: 1.14.13.126 (Transferred entry: 1.14.15.16)

The same reaction in each source database:
- ModelSEED rxn16357 (calcitriol,NADPH:oxygen oxidoreductase (24-hydroxylating); CYP24A1; R09515; vitamin D3 24-hydroxylase): NADPH + O2 + H+ + Calcitriol = H2O + NADP + Calcitetrol
